A KEGG ortholog group

## Pathways
Flagellar assembly (map02040)

## Functional classification
KEGG Orthology (KO) > Brite Hierarchies > Protein families: signaling and cellular processes > Secretion system
KEGG Orthology (KO) > Brite Hierarchies > Protein families: signaling and cellular processes > Bacterial motility proteins
Secretion system > Type III secretion system > Flagellar export apparatus
Bacterial motility proteins > Flagellar system > Flagellar assembly proteins > Type-III secretion

The ortholog described above: flagellar biosynthesis protein FliR
KEGG ortholog K02421
Symbol: fliR

## Genes in model organisms
Escherichia coli K-12 MG1655: fliR
Bacillus subtilis subsp. subtilis 168: fliR
Pseudomonas aeruginosa PAO1: fliR

## Cross-references
COG: COG1684
TC: 3.A.6.2

## References
Ohnishi K et al. The FliO, FliP, FliQ, and FliR proteins of Salmonella typhimurium: putative components for flagellar assembly. J Bacteriol 179:6092-9 (1997) PMID:9324257
